Protein ubiquitination in Schistosoma mansoni (Blood fluke)

Class: Protein modification

Member: E3 ubiquitin-protein ligase sina, gene SINA, UniProt Q86MW9, EC 2.3.2.27
  S-ubiquitinyl-[E2 ubiquitin-conjugating enzyme]-L-cysteine + [acceptor protein]-L-lysine = [E2 ubiquitin-conjugating enzyme]-L-cysteine + N(6)-ubiquitinyl-[acceptor protein]-L-lysine.
  Function: E3 ubiquitin-protein ligase that mediates ubiquitination and subsequent proteasomal degradation of target proteins. E3 ubiquitin ligases accept ubiquitin from an E2 ubiquitin-conjugating enzyme in the form of a thioester and then directly transfers the ubiquitin to targeted substrates. Mediates the ubiquitin-mediated degradation of nuclear receptors for retinoids SmRXR1 and SmRXR2.
